Reactions and enzymes of one metabolic pathway
1. betaine aldehyde hydrate = betaine aldehyde + H2O
   enzyme: no enzyme assigned
   note: natural substrates
   ids: MetaCyc RXN-6268
2. betaine aldehyde + NAD+ + H2O = betaine + NADH + 2 H+
   enzyme: aminobutyraldehyde dehydrogenase (EC 1.2.1.19) [Homo sapiens ALDH1A1, ALDH9A1, ALDH2; Mus musculus Aldh1a1, Aldh9a1, Aldh2; Escherichia coli K-12 patD, puuC; Arabidopsis thaliana ALDH10A8, ALDH10A9]; glycolaldehyde dehydrogenase (EC 1.2.1.21) [Escherichia coli K-12 aldA]; succinate-semialdehyde dehydrogenase (NAD+) (EC 1.2.1.24) [Homo sapiens ALDH2, ALDH5A1; Mus musculus Aldh2, Aldh5a1; Escherichia coli K-12 puuC; Arabidopsis thaliana ALDH5F1]; aldehyde dehydrogenase (NAD+) (EC 1.2.1.3) [Homo sapiens ALDH1A1, ALDH1B1, ALDH3A2, ALDH3B2, ALDH7A1, ALDH9A1, ALDH2; Mus musculus Aldh1a1, Aldh1a7, Aldh1b1, Aldh3a2, Aldh3b2, Aldh3b3, Aldh7a1, Aldh9a1, Aldh2; Saccharomyces cerevisiae S288C ALD2, ALD3, HFD1; Arabidopsis thaliana ALDH22A1, ALDH2B4, ALDH2B7, ALDH2C4, ALDH3F1, ALDH3H1, ALDH3I1, ALDH7B4; Bacillus subtilis subsp. subtilis str. 168 ywdH, aldX, dhaS, aldY]; 4-trimethylammoniobutyraldehyde dehydrogenase (EC 1.2.1.47) [Homo sapiens ALDH9A1; Mus musculus Aldh9a1; Arabidopsis thaliana ALDH10A8, ALDH10A9]; betaine-aldehyde dehydrogenase (EC 1.2.1.8) [Homo sapiens ALDH7A1; Mus musculus Aldh7a1; Escherichia coli K-12 betA, betB; Arabidopsis thaliana ALDH10A8, ALDH10A9; Bacillus subtilis subsp. subtilis str. 168 gbsA]
   note: natural substrates
   ids: KEGG R02565; MetaCyc BADH-RXN; SABIO-RK 2478; BRENDA BR36784
Gene names in square brackets are Swiss-Prot proteins with that EC number.

Pathway: choline degradation IV (MetaCyc pathway; reactions matched in BKMS-react)